(3Z)-Phycocyanobilin (cpd03427) in ModelSEED biochemistry

formula C33H36N4O6, charge -2, mass 584.0; SMILES C/C=C1C(=C\c2[nH]c(/C=C3\N=C(/C=C4\NC(=O)C(CC)=C4C)C(C)=C3CCC(=O)[O-])c(CCC(=O)[O-])c2C)\NC(=O)[C@@H]\1C; InChIKey INPDFIMLLXXDOQ-AIKFXVFZSA-L

Synonyms: (2R,3Z)-phycocyanobilin

KEGG C05786; MetaCyc 3Z-PHYCOCYANOBILIN

Formed in:
- 4 H+ + Biliverdin + Reducedferredoxin <=> (3Z)-Phycocyanobilin + Oxidizedferredoxin (rxn06980, EC 1.3.7.5)
- (3Z)-Phycoerythrobilin => (3Z)-Phycocyanobilin (rxn11640)
Consumed in:
- (3Z)-Phycocyanobilin + A <=> (3Z)-Phycoerythrobilin + AH2 (rxn06829)
- (3Z)-Phycocyanobilin + A <=> 2 H+ + (3Z)-Phytochromobilin + AH2 (rxn06839)
- (3Z)-Phycocyanobilin + Oxidized-ferredoxins <=> 4 H+ + Biliverdin + Reduced-ferredoxins (rxn17230, EC 1.3.7.5)
- (3Z)-Phycocyanobilin + MONOMER-11892 <=> Biliverdin + Reduced-ferredoxins (rxn27486, EC 1.3.7.5)
- (3Z)-Phycocyanobilin + 4 Oxidized-ferredoxins <=> 4 H+ + Biliverdin + 4 Reduced-ferredoxins (rxn46161, EC 1.3.7.5)
- (3Z)-Phycocyanobilin <=> (2R,3E)-phycocyanobilin (rxn46230)